Organism: Homo sapiens

Complexes listed under this subunit:
FRAT1, [this subunit] [KEGG-MEDICUS]
FRAT2, [this subunit] [KEGG-MEDICUS]
KLHL12 x2, [this subunit] x2 [PDB; PDB:6v7o]
[this subunit] x2 [PDB; PDB:6zc3, PDB:6zc7, PDB:8s6a, PDB:6zbz, PDB:6zbq, PDB:6zc4, PDB:6zc8]

Subunit: DVL3